Reaction: (2E,6E)-farnesyl diphosphate lyase (cyclizing, (+)-thujopsene-forming)
KEGG reaction R10599

Equation:
trans,trans-Farnesyl diphosphate <=> (+)-Thujopsene + Diphosphate

Compounds:
* Diphosphate (C00013, H4P2O7)
* trans,trans-Farnesyl diphosphate (C00448, C15H28O7P2)
* (+)-Thujopsene (C20724, C15H24)

Substrate-product pairs:
* trans,trans-Farnesyl diphosphate / (+)-Thujopsene (RC03208)

Pathways:
* Sesquiterpenoid and triterpenoid biosynthesis (map00909)

Enzymes:
* thujopsene synthase (EC 4.2.3.79)

Orthologs:
* (+)-alpha-barbatene/beta-chamigrene/thujopsene synthase (BS, TPS11, K15799): Arabidopsis AT5G44630

Cross-references:
* RHEA: 30378
